A compound

Properties
Formula: C24H29NO10
Exact mass: 491.1791
Mol weight: 491.49

Reactions
Deacetylipecoside <=> this compound (R05887)
this compound <=> Alangiside (R05888)

Pathways
Isoquinoline alkaloid biosynthesis (map00950)

Classification
Phytochemical compounds > Alkaloids > Alkaloids derived from tyrosine > Isoquinoline alkaloids

Name of this compound: Demethylalangiside
KEGG compound C11813

Cross-references
CAS: 47763-23-5
PubChem: 13977
KNApSAcK: C00028162
NIKKAJI: J419.042D
